MNXR187815: linalool 8-monooxygenase

Reaction: linalool (MNXM1483) + 2 Reduced flavin (MNXM728242) + 2 O2 (MNXM735438) = (6E)-8-oxolinalool (MNXM3401) + 2 Flavin (MNXM729101) + 3 H2O (WATER)
Not balanced or not checked.
Compounds:
- linalool (MNXM1483; chebi:17580), C10H18O, charge 0, SMILES C=CC(C)(O)CCC=C(C)C
- Reduced flavin (MNXM728242; seedM:cpd21035), C12H11N4O2*, charge 0, SMILES [*]N1C2=CC(C)=C(C)C=C2NC2C(=O)NC(=O)N=C21
- O2 (MNXM735438; chebi:15379), O2, charge 0, SMILES O=O
- (6E)-8-oxolinalool (MNXM3401; chebi:64259), C10H16O2, charge 0, SMILES C=CC(C)(O)CC/C=C(\C)C=O
- Flavin (MNXM729101; seedM:cpd11630), C12H9N4O2*, charge 0, SMILES [*]N1C2=CC(C)=C(C)C=C2N=C2C(=O)NC(=O)N=C21
- H2O (WATER; mnx:WATER), H2O, charge 0, SMILES [H]O[H]
EC numbers: 1.14.14.84 (linalool 8-monooxygenase)

The same reaction in each source database:
- ModelSEED rxn48106: 2 O2 + 2 Reduced flavin + Linalools = 3 H2O + 2 H+ + 2 Flavin + (6E)-8-Oxolinalool
